Organism: Homo sapiens
Source: UniProt tissue, tissue

Members (2):
1. HLA-DRB1, HLA-DRB3

Category: Professional APCs: monocyte/macrophages